BioModels MODEL1907260001: dePillis2005 - A validated mathematical model of cell-mediated immune response to tumor growth

Organism: Mus musculus
Publication: PMID 16140967
Annotated as: GO:0002424

This model describes interactions between a tumour and the immune system, with specific emphasis on the role of natural killer and CD8-positive T cells in tumor surveillance. The model features descriptions of tumor-immune cell interactions using ODEs, which allow the prediction of tumor growth, response, and interaction rates.

Compartments: compartment (size 1) NCIT:C94498

Species
- T: initial 100; NCIT:C12922
- N: initial 1000; CL:0000623
- L: initial 0; NCIT:C12542

Reactions
1. Tumor_Growth: (nothing) => T
   modifier: T
   rate = compartment * Function_for_Tumor_Growth(a, T, b)
   NCIT:C18081
2. Tumor_Killing_NK: T => (nothing)
   modifier: N (raises the rate)
   rate = compartment * Function_for_Tumor_Killing_NK(c, N, T)
   GO:0042267
3. Tumor_Killing_CD8: T => (nothing)
   modifier: L (raises the rate)
   rate = compartment * Constant_flux__irreversible(Tumor_Killing_CD8_Term)
   NCIT:C18243, GO:0001906
4. NK_Formation_Constant: (nothing) => N
   rate = compartment * Constant_flux__irreversible(sigma)
   GO:0045123
5. NK_Death_Natural: N => (nothing)
   rate = compartment * f * N
   GO:0008219
6. NK_Inactivation_Tumor: N => (nothing)
   modifier: T (raises the rate)
   rate = compartment * Function_for_NK_Inactivation_Tumor(p, N, T)
   GO:0051134
7. NK_Recruitment_Tumor: (nothing) => N
   modifiers: N, T (raises the rate)
   rate = compartment * Function_for_NK_Recruitment_Tumor(N, g, T, h)
   GO:0035747
8. L_Death_Natural: L => (nothing)
   rate = compartment * m * L
   GO:0008219
9. L_Recruitment_Tumor: (nothing) => L
   modifier: L
   rate = compartment * Function_for_L_Recruitment_Tumor(L, j, Tumor_Killing_CD8_Term, k)
   GO:0072683
10. L_Inactivation_Tumor: L => (nothing)
   modifier: T (raises the rate)
   rate = compartment * Function_for_L_Inactivation_Tumor(q, L, T)
   GO:0050868
11. L_Formation_Tumor_Stimulated: (nothing) => L
   modifiers: N (raises the rate), T (raises the rate)
   rate = compartment * Function_for_L_Formation_Tumor_Stimulated(r, N, T)
   GO:0072683

Rules and equations
- Tumor_Killing_CD8_Term = ModelValue_3_0 * T * (L / T)^ModelValue_4_0 / (ModelValue_5_0 + (L / T)^ModelValue_4_0)
- Mean_Tumor_Surface = T * ModelValue_17_0

Functions
- Constant_flux__irreversible(v) = v
- Function_for_Tumor_Growth(a, T, b) = a * T * (1 - b * T)
- Function_for_L_Inactivation_Tumor(q, L, T) = q * L * T
- Function_for_L_Recruitment_Tumor(L, j, D, k) = L * j * D^2 / (k + D^2)
- Function_for_NK_Recruitment_Tumor(N, g, T, h) = N * g * T^2 / (h + T^2)
- Function_for_NK_Inactivation_Tumor(p, N, T) = p * N * T
- Function_for_Tumor_Killing_NK(c, N, T) = c * N * T
- Function_for_L_Formation_Tumor_Stimulated(r, N, T) = r * N * T

Parameters
a = 0.514; b = 1.02e-09; c = 3.23e-07; d = 1.43; lambda = 0.58; s = 2.73; sigma = 13000; f = 0.0412; g = 0.025; h = 2.02e+07; p = 1e-07; m = 0.02
j = 0.0375; k = 2.02e+07; q = 3.42e-10; r = 1.1e-07; Tumor_Cell_Surface_Area = 3e-07; ModelValue_17_0 (Initial for Tumor_Cell_Surface_Area) = 3e-07; ModelValue_3_0 (Initial for d) = 1.43; ModelValue_4_0 (Initial for lambda) = 0.58; ModelValue_5_0 (Initial for s) = 2.73

Initial assignments
- ModelValue_17_0 = Tumor_Cell_Surface_Area
- ModelValue_3_0 = d
- ModelValue_4_0 = lambda
- ModelValue_5_0 = s